Relations of Homo sapiens CPE in Comparative Toxicogenomics Database, through Pathway Commons
Gene-to-gene relations here were derived automatically, often by joining two papers through a shared chemical. They need not mean that one gene acts on the other.

CPE has its expression controlled by ARB2A [PMID 36706893]; INS [PMID 28628672]; NOG [PMID 27188386].
CPE is affected by (-)-epigallocatechin 3-gallate [PMID 16084531]; 17beta-estradiol [PMID 14699072, 19619570]; 2,3,7,8-tetrachlorodibenzodioxine [PMID 19619570]; 3-isobutyl-1-methyl-7H-xanthine [PMID 28628672]; 4,4'-sulfonyldiphenol [PMID 28628672]; 4-hydroxynon-2-enal [PMID 12419474]; 5-azacytidine [PMID 20823114]; 5-fluorouracil [PMID 15352031]; Arsenic [PMID 32525701]; Arsenic Trioxide [PMID 19128835, 22535156]; BKM120 [PMID 36139627]; N(alpha)-methyl-L-tryptophan [PMID 31054353]; N-acetyl-L-cysteine [PMID 16084531]; aflatoxin B1 [PMID 27153756]; all-trans-retinoic acid [PMID 16604517, 21934132]; aristolochic acid A [PMID 33212167]; benzo[a]pyrene diol epoxide I [PMID 20382639]; bisphenol A [PMID 32387340]; cadmium atom [PMID 35301059]; chitosan [PMID 36706893]; chromium atom [PMID 21437242]; cisplatin [PMID 27392435]; copper(II) sulfate [PMID 19549813]; coumestrol [PMID 19167446]; cyclosporin A [PMID 25562108, 27989131].
CPE is affected by cylindrospermopsin [PMID 24921660]; dexamethasone [PMID 28628672]; dioxygen [PMID 22535156]; dorsomorphin [PMID 27188386]; doxorubicin [PMID 29803840]; ethanol [PMID 28986285]; fonofos [PMID 22847954]; fulvestrant [PMID 31601247]; hydroquinone O-beta-D-glucopyranoside [PMID 17103032]; indometacin [PMID 28628672]; irinotecan [PMID 18927307]; kojic acid [PMID 16595896]; lead(0) [PMID 28903495]; mercury dibromide [PMID 26272509, 27188386]; methylmercury chloride [PMID 28001369]; nickel atom [PMID 24768652, 25583101]; nickel sulfate [PMID 22714537]; organophosphorus compound [PMID 17955620]; panobinostat [PMID 26272509, 27188386]; parathion [PMID 22847954]; pesticide [PMID 17955620]; phenylmercury acetate [PMID 26272509, 27188386]; potassium chromate [PMID 22714537]; silicon dioxide [PMID 23806026, 25351596, 25895662]; sotorasib [PMID 36139627].
CPE is affected by sunitinib [PMID 31533062]; tamoxifen [PMID 14699072, 17555576]; temozolomide [PMID 31758290]; terbufos [PMID 22847954]; tert-butyl hydroperoxide [PMID 12419474, 15336504]; trametinib [PMID 36139627]; trichostatin A [PMID 24935251, 26272509, 27188386]; tunicamycin [PMID 29453283]; valproic acid [PMID 23179753, 23527032, 24383497, 24849673, 24935251, 25979313 and 4 more]; vorinostat [PMID 26272509, 27188386].